# Epha7
Organism: Mus musculus
Protein name: Ephrin type-A receptor 7

Receptors in cell-cell communication lists:
Efna2 (Ephrin-A2): listed by Baccin 2020, ConnectomeDB2025, OmniPath ligrecextra; most lists have ligand and receptor the other way round; membrane ligand; curators' verdict: not expressed; PMID 22568954
Efna3 (Ephrin-A3): listed by Baccin 2020, ConnectomeDB2025, OmniPath ligrecextra; most lists have ligand and receptor the other way round; inferred from the human pair; membrane ligand; curators' verdict: not expressed; PMID 22568954, 10366629
Efna4 (Ephrin-A4): listed by Baccin 2020, ConnectomeDB2025, OmniPath ligrecextra; most lists have ligand and receptor the other way round; membrane ligand; curators' verdict: not expressed; PMID 22568954, 8755474
Efna5 (Ephrin-A5): listed by Baccin 2020, ConnectomeDB2025, OmniPath ligrecextra; most lists have ligand and receptor the other way round; inferred from the human pair; membrane ligand; curators' verdict: not expressed; PMID 22568954, 22976838, 10366629
Efna1 (Ephrin-A1): listed by ConnectomeDB2025; most lists have ligand and receptor the other way round; PMID 22568954